Text mining of the figure suggests these Homo sapiens genes: WDTC1, MFAP1, IRF6, MCAT

Caption: The proposed PA3286-mediated fatty acid β-oxidation to synthesis shunt of P. aeruginosa PAO1. After facilitated diffusion across the outer membrane through FadL (not shown), fatty acids are trapped in the cytoplasm by FadD1/FadD2-catalyzed vectorial esterification with CoA (). Further metabolism depends on acyl-CoA ester chain length. Long-chain fatty acid CoA esters (C16/C18-CoA) can either be recycled en bloc and incorporated into de novo phospholipids by the glycerol-phosphate and acylglycerol-phosphate acyltransferases PlsB/PlsC (not shown) (), or as with medium-chain acyl CoA esters (C14 to C10-CoA), be further degraded by the β-oxidation pathway (in blue). Once the preferred C8-CoA substrate chain length is reached, the CoA thioester is intercepted by PA3286 and condensed with malonyl-ACP to form the key uncommitted fatty acid intermediate β-keto-decanoyl-ACP (green). The β-keto-decanoyl-ACP metabolite can be utilized by the anaerobic unsaturated fatty acid (UFA) pathway, the saturated fatty acid (SFA) pathway, and in lipopolysaccharide (LPS) biosynthesis (C10:0/C12:0 3-OH). The terminal 7 carbons in β-keto-decanoyl-ACP that remain labeled with deuterium when fed perdeuterated fatty acids are underlined. PA3286 does not significantly contribute to de novo FAS biosynthesis (in red) () but becomes essential in the P. aeruginosa ΔfabY background () due to a cellular requirement for basal FabH-type acetyl-CoA:malonyl-ACP condensation activity. For clarity, not all putative FAS and β-oxidation isozymes are shown. TCA, tricarboxylic acid cycle.
Paper: Pseudomonas aeruginosa Directly Shunts β-Oxidation Degradation Intermediates into De Novo Fatty Acid Biosynthesis. Yanqiu Yuan, et al. J Bacteriol. 2012 Oct;194(19):5185-5196. PMC3457203, F8
Pathway figure: The proposed PA3286-mediated fatty acid Beta-oxidation to synthesis shunt of P
